FGFR2 (Homo sapiens): relations recorded in Comparative Toxicogenomics Database
This database curates links between chemicals and genes. Its gene-to-gene pairs are inferred by rule, often only because both genes are linked to the same chemical, so the cited papers may not show a direct effect.

FGFR2 changes the state of AKT1 [PMID 1374684, 1381348, 2466336, 2833705, 7543144, 7624799 and 119 more]; CASP3 [PMID 31207222]; CASP9 [PMID 31207222]; MAPK1 [PMID 31207222]; MAPK3 [PMID 31207222]; PIK3R1 [PMID 11353842, 18469807, 31207222].
FGFR2 controls expression of ARPC5 [PMID 31207222]; CCND1 [PMID 31207222]; MMP2 [PMID 31207222]; MMP9 [PMID 31207222]; VIM [PMID 31207222].
FGFR2 has its expression controlled by ESR2 [PMID 14699072, 19059307, 20884965]; PPARA [PMID 19710929].
FGFR2 has its state changed by FGF7 [PMID 1379698, 1656221, 1697263, 8622701, 11294897, 18552176 and 1 more].
FGFR2 is affected by 17alpha-ethynylestradiol [PMID 18936297, 20170705, 26865667]; 17beta-estradiol [PMID 14602803, 14699072, 18575591, 20660070, 23019147, 30077407 and 1 more]; 2,3,7,8-tetrachlorodibenzodioxine [PMID 16054899, 17586704, 18796159, 19933214, 22666406, 23152189 and 3 more]; 3-Nitrobenzanthrone [PMID 34036453]; Arsenic Trioxide [PMID 15761015]; CGP 52608 [PMID 28238834]; Copper [PMID 30911355]; N(alpha)-methyl-L-tryptophan [PMID 31054353]; O-methyleugenol [PMID 32234424]; acetone [PMID 12720008]; aflatoxin B1 [PMID 22100608]; all-trans-retinoic acid [PMID 7680553]; aristolochic acid A [PMID 33212167]; arsenite(3-) [PMID 23974009]; benzo[a]pyrene [PMID 27901495]; benzo[a]pyrene diol epoxide I [PMID 19150397]; bifenthrin; bisphenol A [PMID 20170705, 25181051, 26063408, 30816183]; cadmium atom [PMID 21120746, 22666406]; calcitriol [PMID 12761878, 21592394]; chelator [PMID 30911355]; cinnamaldehyde [PMID 17178418]; cisplatin [PMID 21603599]; colforsin daropate hydrochloride [PMID 10320526]; crocidolite asbestos [PMID 23634900].
FGFR2 is affected by curcumin [PMID 15713895]; cyclosporin A [PMID 27989131]; cyhalothrin; diazepam [PMID 19114084]; doxorubicin [PMID 30031762]; ethanol [PMID 12720008, 30319688]; fluvalinate; genistein [PMID 20884965, 23019147, 26865667]; heparan sulfate [PMID 16373332]; heparin [PMID 15632068]; hydrogen peroxide [PMID 20044591]; lenalidomide [PMID 30834740]; menadione [PMID 20044591]; mercury dibromide [PMID 26272509]; methylisothiazolinone [PMID 31629900]; methylmercury chloride [PMID 28001369]; nickel atom [PMID 24768652, 25583101]; nickel sulfate [PMID 12930308]; oxaliplatin [PMID 17762391, 25729387]; paracetamol [PMID 25458485, 29067470, 33387578]; perfluorooctane-1-sulfonic acid [PMID 33138996, 33772556]; perfluorooctanoic acid [PMID 33772556]; permethrin [PMID 37047231]; phenytoin [PMID 11352631]; pirinixic acid [PMID 19710929].
FGFR2 is affected by ponatinib [PMID 19878872, 21561767, 22238366]; progesterone [PMID 20660070]; raloxifene hydrochloride [PMID 19059307]; rigosertib [PMID 25472472]; silicon dioxide [PMID 25351596, 25895662]; silver molecular entity [PMID 29703973]; sucrose octasulfate; suramin [PMID 15733146]; tamoxifen [PMID 19059307]; testosterone [PMID 7536664, 21592394]; thalidomide [PMID 30834740]; thimerosal [PMID 27188386]; valproic acid [PMID 25979313, 28001369, 29154799]; vanadyl sulfate [PMID 16330358]; vanillin [PMID 17178418]; vorinostat [PMID 27188386].
FGFR2 is in a complex with FGF1 [PMID 15689573]; FGF10 [PMID 15689573]; FGF7 [PMID 15689573]; RORA.